Caption: Proposal for the AdpA-mediated regulation of Lcm and the landomycin A biosynthetic pathways in S. cyanogenus. Both biosynthetic pathways compete for PKS precursor supply. AdpA, presumably through direct binding to the lcmRIII promoter region, activates the expression of this lcm cluster-situated transcriptional regulator. Both LcmRII and LcmRIII are positive regulators of Lcm production. The role of LcmRI in the regulation of the Lcm biosynthesis is unclear and awaits further investigations.
Paper: Eliciting the silent lucensomycin biosynthetic pathway in Streptomyces cyanogenus S136 via manipulation of the global regulatory gene adpA. Oleksandr Yushchuk, et al. Sci Rep. 2021;11:3507. PMC7875965, F6
Pathway figure: Proposal for the AdpA-mediated regulation of Lcm and the landomycin A biosynthetic pathways in S
